Phosphonate and phosphinate metabolism

ModelSEED model template for Gram-negative bacteria, version 7. Each reaction is followed by the functional roles that bring it into a model.

H2O + Fosfonet => Phosphate + Acetate (rxn00228; conditional)
  requires: Phosphonoacetate hydrolase (EC 3.11.1.2)
Phosphoenolpyruvate <=> 3-Phosphonopyruvate (rxn00462; conditional)
  requires: Phosphoenolpyruvate phosphomutase (EC 5.4.2.9)
CTP + 2-Trimethylaminoethylphosphonate => PPi + CMP-2-trimethylaminoethylphosphonate (rxn01885; conditional)
CTP + Ciliatine => PPi + H+ + CMPciliatine (rxn02961; conditional)
L-Glutamate + 3-Phosphonopyruvate <=> 2-Oxoglutarate + Phosphonoalanine (rxn02844; conditional)
2 H+ + 3-Phosphonopyruvate => CO2 + Phosphonoacetaldehyde (rxn02845; conditional)
  requires: Phosphonopyruvate decarboxylase (EC 4.1.1.82)
H2O + Phosphonoacetaldehyde => Phosphate + H+ + Acetaldehyde (rxn00537; conditional)
  requires: Phosphonoacetaldehyde hydrolase (EC 3.11.1.1)
H2O2 + Ciliatine => Phosphate + H+ + Aminoethanol (rxn02962; conditional)
H2O + 3-Phosphonopyruvate => Phosphate + Pyruvate (rxn11734; conditional)
Pyruvate + Ciliatine <=> L-Alanine + Phosphonoacetaldehyde (rxn02900; conditional)
  requires: 2-aminoethylphosphonate:pyruvate aminotransferase (EC 2.6.1.37)
H2O + 3 ATP + 2 L-Alanine + N-Adpt => 3 PPi + 3 AMP + 6 H+ + N-Acetyldemethylphosphinothricin tripeptide (rxn13979; gapfilling)
Acetyl-CoA + Demethylphosphinothricin => CoA + N-Adpt (rxn14043; gapfilling)
H2O + 5-phospho-alpha-D-ribosyl 1,2-cyclic phosphate + H+ <=> Ribose 1,5-bisphosphate (rxn26447; conditional)
  requires: Phosphoribosyl 1,2-cyclic phosphodiesterase (EC 3.1.4.55)
ATP + MePn => Adenine + RPnTP (rxn26456; conditional)
  requires: Alpha-D-ribose 1-methylphosphonate 5-triphosphate synthase subunit PhnI (EC 2.7.8.37) AND Alpha-D-ribose 1-methylphosphonate 5-triphosphate synthase subunit PhnH (EC 2.7.8.37) AND Alpha-D-ribose 1-methylphosphonate 5-triphosphate synthase subunit PhnL (EC 2.7.8.37) AND Alpha-D-ribose 1-methylphosphonate 5-triphosphate synthase subunit PhnG (EC 2.7.8.37)
H2O + RPnTP => PPi + 2 H+ + PRPn (rxn26457; conditional)
  requires: Alpha-D-ribose 1-methylphosphonate 5-triphosphate diphosphatase (EC 3.6.1.63)